N-ACETYL-D-GLUCOSAMINYL-13-BETA-D-GALAC (cpd27561) in ModelSEED biochemistry

formula C53H92N3O28R, charge 0; SMILES *C(=O)N[C@@H](CO[C@@H]1O[C@H](CO)[C@@H](O[C@@H]2O[C@H](CO)[C@H](O)[C@H](O[C@@H]3O[C@H](CO)[C@@H](O[C@@H]4O[C@H](CO)[C@H](O)[C@H](O[C@@H]5O[C@H](CO)[C@@H](O)[C@H](O)[C@H]5NC(C)=O)[C@H]4O)[C@H](O)[C@H]3NC(C)=O)[C@H]2O)[C@H](O)[C@H]1O)[C@H](O)/C=C/CCCCCCCCCCCCC

Synonyms: (2S,3R,4E)-2-acylamino-3-hydroxyoctadec-4-en-1-yl 2-acetamido-2-deoxy-alpha-D-glucoopyranosyl-(1->3)-beta-D-galactopyranosyl-(1->4)-2-acetamido-2-deoxy-beta-D-glucopyranosyl-(1->3)-beta-D-galactopyranosyl-(1->4)-beta-D-glucopyranoside; N-[(2S,3R,4E)-1-{[2-acetamido-2-deoxy-beta-D-glucopyranosyl-(1->3)-beta-D-galactopyranosyl-(1->3)-2-acetamido-2-deoxy-beta-D-glucopyranosyl-(1->3)-beta-D-galactopyranosyl-(1->4)-beta-D-glucopyranosyl]oxy}-3-hydroxyoctadec-4-en-2-yl]alkanamide; N-acetyl-D-glucosaminyl-1,3-beta-D-galactosyl-1,4-N-acetyl-beta-D-glucosaminyl-1,3-beta-D-galactosyl-1,4-beta-D-glucosyceramide; N-acetyl-beta-D-glucosaminyl-(1->3)-beta-D-galactosyl-(1->4)-N-acetyl-beta-D-glucosaminyl-(1->3)-beta-D-galactosyl-(1->4)-beta-D-glucosyl-(1<->1')-ceramide; Neolactopentaosylceramides; a beta-D-GlcNAc-(1->3)-beta-D-Gal-(1->4)-beta-D-GlcNAc-(1->3)-beta-D-Gal-(1->4)-beta-D-Glc-(1<->1)-ceramide; a lacto-N-neopentaosylceramide; a lactoneopentaosylceramide

MetaCyc N-ACETYL-D-GLUCOSAMINYL-13-BETA-D-GALAC, Neolactopentaosylceramides; ChEBI 142448

Formed in:
- UDP-N-acetylglucosamine + Lactotetraosylceramides <=> UDP + H+ + N-ACETYL-D-GLUCOSAMINYL-13-BETA-D-GALAC (rxn17537, EC 2.4.1.163)
- UDP-N-acetylglucosamine + D-Galactosyl-1,4-N-acetyl-beta-D-glucosaminyl-1,3-beta-D-galactosyl- 1,4-beta-D-glucosylceramide <=> UDP + H+ + N-ACETYL-D-GLUCOSAMINYL-13-BETA-D-GALAC (rxn42272, EC 2.4.1.149)
- UDP-N-acetylglucosamine + a neolactoside nLc4Cer(d18:1(4E)) <=> UDP + H+ + N-ACETYL-D-GLUCOSAMINYL-13-BETA-D-GALAC (rxn49522)
Consumed in:
- N-ACETYL-D-GLUCOSAMINYL-13-BETA-D-GALAC + UDP-D-galactopyranose <=> UDP + H+ + Neolactohexaosylceramides (rxn44446)
- N-ACETYL-D-GLUCOSAMINYL-13-BETA-D-GALAC + UDP-D-galactopyranose <=> UDP + H+ + a neolactoside IV(3)-beta-[Gal-beta-(1->3)-GlcNAc]-nLc4Cer(d18:1(4E)) (rxn51461)